1-Acyl-2-linoleoyl-sn-glycero-3-phosphocholine
KEGG compound C04636

[Properties]
* Formula: C27H50NO8PR

[Reactions]
* 1-Acyl-2-oleoyl-sn-glycero-3-phosphocholine + NAD+ <=> 1-Acyl-2-linoleoyl-sn-glycero-3-phosphocholine + NADH + H+ (R03475)

[Classification]
* Lipids > GP  Glycerophospholipids > GP01 Glycerophosphocholines > GP0101 Diacylglycerophosphocholines

[Comment]
* Generic compound in reaction hierarchy

[Cross-references]
* PubChem: 7225
* ChEBI: 15726
